Organism: Homo sapiens

Receptors in cell-cell communication lists:
FPR2 (N-formyl peptide receptor 2): listed by Baccin 2019 (via LIANA), CellChatDB (via LIANA), CellChatDB v2, CellPhoneDB (via LIANA), CellPhoneDB v5, CellTalkDB, Cellinker (via LIANA), ConnectomeDB2025, Guide to Pharmacology (via LIANA), ICELLNET (via LIANA), ICELLNET v2, LIANA consensus, LRdb, NicheNet v1, NicheNet v2, OmniPath ligrecextra, Ramilowski 2015, connectomeDB2020, iTALK; SAA signalling; secreted signaling; ligand-receptor; secreted ligand; literature supported; stimulation; PMID 22610094, 26130702, 9892621
FPR1 (N-formyl peptide receptor 1): listed by Baccin 2019 (via LIANA), CellTalkDB, Cellinker (via LIANA), LIANA consensus, LRdb, NicheNet v1, NicheNet v2, OmniPath ligrecextra, Ramilowski 2015, iTALK; literature supported; predicted; PMID 10753626
SCARB1 (Scavenger receptor class B member 1): listed by CellTalkDB, ConnectomeDB2025, LIANA consensus, LRdb, NicheNet v1, NicheNet v2, OmniPath ligrecextra, Ramilowski 2015, iTALK; inferred from the human pair; putative; predicted; stimulation; PMID 15576377, 15561721
ADRA2A (Alpha-2A adrenergic receptor): listed by CellTalkDB, LIANA consensus, LRdb, NicheNet v1, NicheNet v2, OmniPath ligrecextra; predicted; PMID 32196115
GRM7 (Metabotropic glutamate receptor 7): listed by CellTalkDB, LIANA consensus, LRdb, NicheNet v1, NicheNet v2, OmniPath ligrecextra; predicted; PMID 32196115
MTNR1A (Melatonin receptor type 1A): listed by CellTalkDB, LIANA consensus, LRdb, NicheNet v1, NicheNet v2, OmniPath ligrecextra; predicted; PMID 32196115
CD36 (Platelet glycoprotein 4): listed by ConnectomeDB2025, ICELLNET v2, LIANA consensus, NicheNet v2, connectomeDB2020; secreted ligand; PMID 20075072
TLR2 (Toll-like receptor 2): listed by CellTalkDB, ConnectomeDB2025, LIANA consensus, NicheNet v2; PMID 26290589, 18566366
ACKR3 (Atypical chemokine receptor 3): listed by NicheNet v1; predicted
ADORA1 (Adenosine receptor A1): listed by NicheNet v1; predicted
ADORA3 (Adenosine receptor A3): listed by NicheNet v1; predicted
ADRA1A (Alpha-1A adrenergic receptor): listed by NicheNet v1; predicted
ADRA1B (Alpha-1B adrenergic receptor): listed by NicheNet v1; predicted
ADRA1D (Alpha-1D adrenergic receptor): listed by NicheNet v1; predicted
ADRA2B (Alpha-2B adrenergic receptor): listed by NicheNet v1; predicted
ADRA2C (Alpha-2C adrenergic receptor): listed by NicheNet v1; predicted
AGER (Advanced glycation end product-specific receptor): listed by NicheNet v1; predicted
AGTR1 (Type-1 angiotensin II receptor): listed by NicheNet v1; predicted
AGTR2 (Type-2 angiotensin II receptor): listed by NicheNet v1; predicted
APLNR (Apelin receptor): listed by NicheNet v1; predicted
AVPR1A (Vasopressin V1a receptor): listed by NicheNet v1; predicted
AVPR1B (Vasopressin V1b receptor): listed by NicheNet v1; predicted
BDKRB1 (B1 bradykinin receptor): listed by NicheNet v1; predicted
BDKRB2 (B2 bradykinin receptor): listed by NicheNet v1; predicted
C3AR1 (C3a anaphylatoxin chemotactic receptor): listed by NicheNet v1; predicted
C5AR1 (C5a anaphylatoxin chemotactic receptor 1): listed by NicheNet v1; predicted
CASR (Extracellular calcium-sensing receptor): listed by NicheNet v1; predicted
CCKAR (Cholecystokinin receptor type A): listed by NicheNet v1; predicted
CCKBR (Gastrin/cholecystokinin type B receptor): listed by NicheNet v1; predicted
CCR1 (C-C chemokine receptor type 1): listed by NicheNet v1; predicted
CCR10 (C-C chemokine receptor type 10): listed by NicheNet v1; predicted
CCR2 (C-C chemokine receptor type 2): listed by NicheNet v1; predicted
CCR3 (C-C chemokine receptor type 3): listed by NicheNet v1; predicted
CCR4 (C-C chemokine receptor type 4): listed by NicheNet v1; predicted
CCR5 (C-C chemokine receptor type 5): listed by NicheNet v1; predicted
CCR6 (C-C chemokine receptor type 6): listed by NicheNet v1; predicted
CCR7 (C-C chemokine receptor type 7): listed by NicheNet v1; predicted
CCR8 (C-C chemokine receptor type 8): listed by NicheNet v1; predicted
CCR9 (C-C chemokine receptor type 9): listed by NicheNet v1; predicted
CHRM1 (Muscarinic acetylcholine receptor M1): listed by NicheNet v1; predicted
CHRM2 (Muscarinic acetylcholine receptor M2): listed by NicheNet v1; predicted
CHRM3 (Muscarinic acetylcholine receptor M3): listed by NicheNet v1; predicted
CHRM4 (Muscarinic acetylcholine receptor M4): listed by NicheNet v1; predicted
CHRM5 (Muscarinic acetylcholine receptor M5): listed by NicheNet v1; predicted
CNR1 (Cannabinoid receptor 1): listed by NicheNet v1; predicted
CNR2 (Cannabinoid receptor 2): listed by NicheNet v1; predicted
CXCR1 (C-X-C chemokine receptor type 1): listed by NicheNet v1; predicted
CXCR2 (C-X-C chemokine receptor type 2): listed by NicheNet v1; predicted
CXCR3 (C-X-C chemokine receptor type 3): listed by NicheNet v1; predicted
CXCR4 (C-X-C chemokine receptor type 4): listed by NicheNet v1; predicted
CXCR5 (C-X-C chemokine receptor type 5): listed by NicheNet v1; predicted
CXCR6 (C-X-C chemokine receptor type 6): listed by NicheNet v1; predicted
CYSLTR1 (Cysteinyl leukotriene receptor 1): listed by NicheNet v1; predicted
CYSLTR2 (Cysteinyl leukotriene receptor 2): listed by NicheNet v1; predicted
DRD2 (Dopamine receptor D2): listed by NicheNet v1; predicted
DRD3 (Dopamine receptor D3): listed by NicheNet v1; predicted
DRD4 (Dopamine receptor D4): listed by NicheNet v1; predicted
EDNRA (Endothelin-1 receptor): listed by NicheNet v1; predicted
EDNRB (Endothelin receptor type B): listed by NicheNet v1; predicted
F2R (Proteinase-activated receptor 1): listed by NicheNet v1; predicted
F2RL1 (Proteinase-activated receptor 2): listed by NicheNet v1; predicted
F2RL2 (Proteinase-activated receptor 3): listed by NicheNet v1; predicted
F2RL3 (Proteinase-activated receptor 4): listed by NicheNet v1; predicted
FFAR1 (Free fatty acid receptor 1): listed by NicheNet v1; predicted
FFAR2 (Free fatty acid receptor 2): listed by NicheNet v1; predicted
FFAR3 (Free fatty acid receptor 3): listed by NicheNet v1; predicted
GABBR1 (Gamma-aminobutyric acid type B receptor subunit 1): listed by NicheNet v1; predicted
GABBR2 (Gamma-aminobutyric acid type B receptor subunit 2): listed by NicheNet v1; predicted
GALR1 (Galanin receptor type 1): listed by NicheNet v1; predicted
GALR2 (Galanin receptor type 2): listed by NicheNet v1; predicted
GALR3 (Galanin receptor type 3): listed by NicheNet v1; predicted
GCGR (Glucagon receptor): listed by NicheNet v1; predicted
GHSR (Growth hormone secretagogue receptor type 1): listed by NicheNet v1; predicted
GNRHR (Gonadotropin-releasing hormone receptor): listed by NicheNet v1; predicted
GPER1 (G protein-coupled estrogen receptor 1): listed by NicheNet v1; predicted
GPR132 (Probable G protein-coupled receptor 132): listed by NicheNet v1; predicted
GPR17 (Uracil nucleotide/cysteinyl leukotriene receptor): listed by NicheNet v1; predicted
GPR18 (N-arachidonyl glycine receptor): listed by NicheNet v1; predicted
GPR4 (G protein-coupled receptor 4): listed by NicheNet v1; predicted
GPR55 (G protein-coupled receptor 55): listed by NicheNet v1; predicted
GPR65 (G protein-coupled receptor 65): listed by NicheNet v1; predicted
GPR68 (G protein-coupled receptor 68): listed by NicheNet v1; predicted
GPRC6A (G protein-coupled receptor family C group 6 member A): listed by NicheNet v1; predicted
GRM1 (Metabotropic glutamate receptor 1): listed by NicheNet v1; predicted
GRM2 (Metabotropic glutamate receptor 2): listed by NicheNet v1; predicted
GRM3 (Metabotropic glutamate receptor 3): listed by NicheNet v1; predicted
GRM4 (Metabotropic glutamate receptor 4): listed by NicheNet v1; predicted
GRM5 (Metabotropic glutamate receptor 5): listed by NicheNet v1; predicted
GRM6 (Metabotropic glutamate receptor 6): listed by NicheNet v1; predicted
GRM8 (Metabotropic glutamate receptor 8): listed by NicheNet v1; predicted
GRPR (Gastrin-releasing peptide receptor): listed by NicheNet v1; predicted
HCAR1 (Hydroxycarboxylic acid receptor 1): listed by NicheNet v1; predicted
HCAR2 (Hydroxycarboxylic acid receptor 2): listed by NicheNet v1; predicted
HCAR3 (Hydroxycarboxylic acid receptor 3): listed by NicheNet v1; predicted
HCRTR1 (Orexin/Hypocretin receptor type 1): listed by NicheNet v1; predicted
HCRTR2 (Orexin receptor type 2): listed by NicheNet v1; predicted
HRH1 (Histamine H1 receptor): listed by NicheNet v1; predicted
HRH3 (Histamine H3 receptor): listed by NicheNet v1; predicted
HRH4 (Histamine H4 receptor): listed by NicheNet v1; predicted
HTR1A (5-hydroxytryptamine receptor 1A): listed by NicheNet v1; predicted
HTR1B (5-hydroxytryptamine receptor 1B): listed by NicheNet v1; predicted
HTR1D (5-hydroxytryptamine receptor 1D): listed by NicheNet v1; predicted
HTR1F (5-hydroxytryptamine receptor 1F): listed by NicheNet v1; predicted
HTR2A (5-hydroxytryptamine receptor 2A): listed by NicheNet v1; predicted
HTR2B (5-hydroxytryptamine receptor 2B): listed by NicheNet v1; predicted
HTR2C (5-hydroxytryptamine receptor 2C): listed by NicheNet v1; predicted
HTR5A (5-hydroxytryptamine receptor 5A): listed by NicheNet v1; predicted
KISS1R (KiSS-1 receptor): listed by NicheNet v1; predicted
LPAR1 (Lysophosphatidic acid receptor 1): listed by NicheNet v1; predicted
LPAR2 (Lysophosphatidic acid receptor 2): listed by NicheNet v1; predicted
LPAR3 (Lysophosphatidic acid receptor 3): listed by NicheNet v1; predicted
LPAR4 (Lysophosphatidic acid receptor 4): listed by NicheNet v1; predicted
LPAR5 (Lysophosphatidic acid receptor 5): listed by NicheNet v1; predicted
LPAR6 (Lysophosphatidic acid receptor 6): listed by NicheNet v1; predicted
LTB4R (Leukotriene B4 receptor 1): listed by NicheNet v1; predicted
LTB4R2 (Leukotriene B4 receptor 2): listed by NicheNet v1; predicted
MCHR1 (Melanin-concentrating hormone receptor 1): listed by NicheNet v1; predicted
MTNR1B (Melatonin receptor type 1B): listed by NicheNet v1; predicted
NMBR (Neuromedin-B receptor): listed by NicheNet v1; predicted
NMUR1 (Neuromedin-U receptor 1): listed by NicheNet v1; predicted
NMUR2 (Neuromedin-U receptor 2): listed by NicheNet v1; predicted
NPBWR1 (Neuropeptides B/W receptor type 1): listed by NicheNet v1; predicted
NPFFR1 (Neuropeptide FF receptor 1): listed by NicheNet v1; predicted
NPFFR2 (Neuropeptide FF receptor 2): listed by NicheNet v1; predicted
NPSR1 (Neuropeptide S receptor): listed by NicheNet v1; predicted
NPY1R (Neuropeptide Y receptor type 1): listed by NicheNet v1; predicted
NPY2R (Neuropeptide Y receptor type 2): listed by NicheNet v1; predicted
NPY4R (Neuropeptide Y receptor type 4): listed by NicheNet v1; predicted
NPY5R (Neuropeptide Y receptor type 5): listed by NicheNet v1; predicted
NTSR1 (Neurotensin receptor type 1): listed by NicheNet v1; predicted
NTSR2 (Neurotensin receptor type 2): listed by NicheNet v1; predicted
OPN4 (Melanopsin): listed by NicheNet v1; predicted
OPRD1 (Delta-type opioid receptor): listed by NicheNet v1; predicted
OPRK1 (Kappa-type opioid receptor): listed by NicheNet v1; predicted
OPRL1 (Nociceptin receptor): listed by NicheNet v1; predicted
OPRM1 (Mu-type opioid receptor): listed by NicheNet v1; predicted
OXGR1 (2-oxoglutarate receptor 1): listed by NicheNet v1; predicted
OXTR (Oxytocin receptor): listed by NicheNet v1; predicted
P2RY1 (P2Y purinoceptor 1): listed by NicheNet v1; predicted
P2RY10 (Putative P2Y purinoceptor 10): listed by NicheNet v1; predicted
P2RY12 (P2Y purinoceptor 12): listed by NicheNet v1; predicted
P2RY13 (P2Y purinoceptor 13): listed by NicheNet v1; predicted
P2RY14 (P2Y purinoceptor 14): listed by NicheNet v1; predicted
P2RY2 (P2Y purinoceptor 2): listed by NicheNet v1; predicted
P2RY4 (P2Y purinoceptor 4): listed by NicheNet v1; predicted
P2RY6 (P2Y purinoceptor 6): listed by NicheNet v1; predicted
PROKR1 (Prokineticin receptor 1): listed by NicheNet v1; predicted
PROKR2 (Prokineticin receptor 2): listed by NicheNet v1; predicted
PTAFR (Platelet-activating factor receptor): listed by NicheNet v1; predicted
PTGDR2 (Prostaglandin D2 receptor 2): listed by NicheNet v1; predicted
PTGER1 (Prostaglandin E2 receptor EP1 subtype): listed by NicheNet v1; predicted
PTGER3 (Prostaglandin E2 receptor EP3 subtype): listed by NicheNet v1; predicted
PTGFR (Prostaglandin F2-alpha receptor): listed by NicheNet v1; predicted
QRFPR (Pyroglutamylated RF-amide peptide receptor): listed by NicheNet v1; predicted
RXFP3 (Relaxin-3 receptor 1): listed by NicheNet v1; predicted
RXFP4 (Relaxin-3 receptor 2): listed by NicheNet v1; predicted
S1PR1 (Sphingosine 1-phosphate receptor 1): listed by NicheNet v1; predicted
S1PR2 (Sphingosine 1-phosphate receptor 2): listed by NicheNet v1; predicted
S1PR3 (Sphingosine 1-phosphate receptor 3): listed by NicheNet v1; predicted
S1PR4 (Sphingosine 1-phosphate receptor 4): listed by NicheNet v1; predicted
S1PR5 (Sphingosine 1-phosphate receptor 5): listed by NicheNet v1; predicted
SELENOS (Selenoprotein S): listed by NicheNet v1; predicted
SSTR1 (Somatostatin receptor type 1): listed by NicheNet v1; predicted
SSTR2 (Somatostatin receptor type 2): listed by NicheNet v1; predicted
SSTR3 (Somatostatin receptor type 3): listed by NicheNet v1; predicted
SSTR4 (Somatostatin receptor type 4): listed by NicheNet v1; predicted
SSTR5 (Somatostatin receptor type 5): listed by NicheNet v1; predicted
SUCNR1 (Succinate receptor 1): listed by NicheNet v1; predicted
TACR1 (Substance-P receptor): listed by NicheNet v1; predicted
TACR2 (Substance-K receptor): listed by NicheNet v1; predicted
TACR3 (Neuromedin-K receptor): listed by NicheNet v1; predicted
TAS2R1 (Taste receptor type 2 member 1): listed by NicheNet v1; predicted
TAS2R10 (Taste receptor type 2 member 10): listed by NicheNet v1; predicted
TAS2R13 (Taste receptor type 2 member 13): listed by NicheNet v1; predicted
TAS2R14 (Taste receptor type 2 member 14): listed by NicheNet v1; predicted
TAS2R16 (Taste receptor type 2 member 16): listed by NicheNet v1; predicted
TAS2R3 (Taste receptor type 2 member 3): listed by NicheNet v1; predicted
TAS2R31 (Taste receptor type 2 member 31): listed by NicheNet v1; predicted
TAS2R38 (Taste receptor type 2 member 38): listed by NicheNet v1; predicted
TAS2R39 (Taste receptor type 2 member 39): listed by NicheNet v1; predicted
TAS2R4 (Taste receptor type 2 member 4): listed by NicheNet v1; predicted
TAS2R40 (Taste receptor type 2 member 40): listed by NicheNet v1; predicted
TAS2R41 (Taste receptor type 2 member 41): listed by NicheNet v1; predicted
TAS2R46 (Taste receptor type 2 member 46): listed by NicheNet v1; predicted
TAS2R60 (Taste receptor type 2 member 60): listed by NicheNet v1; predicted
TAS2R7 (Taste receptor type 2 member 7): listed by NicheNet v1; predicted
TBXA2R (Thromboxane A2 receptor): listed by NicheNet v1; predicted
TLR4 (Toll-like receptor 4): listed by ConnectomeDB2025; inferred from the human pair; PMID 35247611
TRHR (Thyrotropin-releasing hormone receptor): listed by NicheNet v1; predicted
UTS2R (Urotensin-2 receptor): listed by NicheNet v1; predicted
XCR1 (Chemokine XC receptor 1): listed by NicheNet v1; predicted

Ligand: SAA1
Protein name: Serum amyloid A-1 protein